# Cepharanthine
KEGG compound C09391

[Properties]
  Formula: C37H38N2O6
  Exact mass: 606.2730
  Mol weight: 606.71

[Classification]
  Phytochemical compounds > Alkaloids > Alkaloids derived from tyrosine > Isoquinoline alkaloids

[Comment]
  Same as: D01035

[Cross-references]
  CAS: 481-49-2
  PubChem: 11582
  ChEBI: 3546
  KNApSAcK: C00001836
  J-GLOBAL: J5.779G
